Sodium feredetate (INN)
KEGG drug D07145
Also called: Sytron (TN)

Properties
  Formula: C10H12N2O8. Fe. Na
  Exact mass: 366.9841
  Mol weight: 367.05

Efficacy
  Anti-anemic, Hematinic, Supplement (iron)

Class
  Blood modifier agent
  DG01694  Iron preparation

Classification
  Anatomical Therapeutic Chemical (ATC) classification > B BLOOD AND BLOOD FORMING ORGANS > B03 ANTIANEMIC PREPARATIONS > B03A IRON PREPARATIONS > B03AB Iron trivalent, oral preparations > B03AB03 Sodium feredetate
  Drug groups > Blood modifier agent > DG01694  Iron preparation

Comment
  Iron preparation
  ATC code: B03AB03

Cross-references
  CAS: 15708-41-5
  PubChem: 51091484
  ChEBI: 78292
  LigandBox: D07145
